Transcription factor: NAB1 (NGFI-A binding protein 1)
Species: Homo sapiens
Database: CollecTRI
Content: signed transcription factor to target gene interactions collected from curated and text-mined resources

Targets with no sign in the literature, counted as activated by default (1):
- MSLN (mesothelin): TRRUST; PMID 23025254
